# bZIP transcription factor complex, ATF4-CEBPB
Organism: Homo sapiens
Complex Portal accession: CPX-6526
Also called: ATF4-CEBPB transcription factor complex
Assembly: Heterodimer

Transcription factor complex which binds to a specific DNA consensus sequence to regulate transcription. The DNA recognition sequence depends on the composition of the bZIP dimer with the complex either binding to the preferred region of one of the partners or to a novel bZIP cognate site. ATF4 acts both as a regulator of normal cellular processes and also coordinates the general retrograde response to stress, acting downstream of the integrated stress response signaling pathways to decrease global translation.

Properties: Dimerization is mediated by the basic leucine-zipper (bZIP) 60-80 amino acid domain, consisting of a highly conserved DNA binding basic region and a more diversified leucine zipper dimerization region. The latter domain adopts an alpha helical structure where leucine, or leucine-like, side chains line up on the same side of the helix and interact with the alpha helix of the leucine zipper of the other family member to enable dimer formation. DNA binding specificity appears to be linked to low-affinity binding sites which guide transcription factors to their cognate target sites.

Gene Ontology: nucleus (GO:0005634); regulation of transcription by RNA polymerase II (GO:0006357); RNA polymerase II transcription regulatory region sequence-specific DNA binding (GO:0000977); DNA-binding transcription factor activity, RNA polymerase II-specific (GO:0000981); RNA polymerase II transcription regulator complex (GO:0090575); integrated stress response signaling (GO:0140467)

Components:
- CEBPB (CCAAT/enhancer-binding protein beta, UniProt P17676), 1 copy
- ATF4 (Cyclic AMP-dependent transcription factor ATF-4, UniProt P18848), 1 copy

hu.MAP: huMAP3_08961.1, huMAP3_10600.1, huMAP3_03387.1
Evidence: physical interaction evidence used in manual assertion (ECO:0000353); intact:EBI-10890763
References: PMID 23661758, PMID 28186491, PMID 28566324, PMID 20102225